Solamargine
KEGG compound C10819

## Properties
  Formula: C45H73NO15
  Exact mass: 867.4980
  Mol weight: 868.06

## Classification
  Phytochemical compounds > Alkaloids > Alkaloids derived by amination reactions > Steroid alkaloids
  Glycosides > O-glycosides > Glycoalkaloid

## Cross-references
  CAS: 20311-51-7
  PubChem: 13002
  ChEBI: 9185
  KNApSAcK: C00002260
  NIKKAJI: J15.529B
